C1b-C1x:C2b+*-*+C1z:C1b-C1x; C1b-C1x:C2b+*-*+C1z:C1b-C1x; C1b-C2x:*-*:C1b+C2c-C1x+C2y; C1z-C1z:O2x+*-*+C1y:C1a+C1a+C1y-C1a+C1a+C1y; C2b-C1x:C1b+*-*+C1y:C2c-C1z; C2b-C1y:*-C1z:C1b+C2c-C1b+C2y; C2b-C1y:*-C1z:C1b+C2c-C1x+C1z; C2b-C1y:C1b+*+*-*+C1x+C2y:C2c-C1z; C2b-C2y:*-C1y:C1b+C2c-C1b+C2y; C2c-C1z:*-C1x:C1a+C1a+C2b-C1a+C1a+C1x; C2c-C1z:*-C1x:C1a+C1b+C2b-C1a+C1x+C1y; C2c-C1z:*-C1y:C1a+C1b+C2b-C1a+C1x+C1y; O2x-O1a:C1z-*:C1y-C1y
KEGG reaction class RC02719 (atom-type changes at the reaction centre, the different atoms and the matched atoms)

Substrate-product pairs:
- (S)-2,3-Epoxysqualene / beta-seco-Amyrin

Reactions:
- (S)-2,3-Epoxysqualene <=> beta-seco-Amyrin (R09914)

Pathways:
- Sesquiterpenoid and triterpenoid biosynthesis (rn00909)

Orthologs:
- seco-amyrin synthase [EC:5.4.99.52 5.4.99.54] (K16204)
